# AR-USP10 complex

Organism: Homo sapiens
Source: CORUM
Cell line: PC-3 cells
Purification: coimmunoprecipitation
Reference: PMID 16368182

The ubiquitin-specific protease USP10 interacts directly with the androgen receptor (AR) and is part of DNA-bound AR complexes. USP10, but not an enzymatically inactive mutant USP10, stimulates AR-dependent transcription. Conversely, loss of USP10 expression impairs responsiveness to androgens (PMID: 17940184).

Subunits (2):
- AR (androgen receptor): Androgen receptor
- USP10 (ubiquitin specific peptidase 10): Ubiquitin carboxyl-terminal hydrolase 10

Functions: nucleus; response to testosterone; positive regulation of DNA-templated transcription; cellular response to steroid hormone stimulus
Drugs: Using luciferase reporter gene assays in PC-3 cells, it was shown that (the non-FDA approved drug) Metribolone (R1881) increases the transcription activity of the AR-USP10 complex (PMID: 16368182).
